Methylglyoxal degradation in Shewanella sp. (strain ANA-3)

Class: Secondary metabolite metabolism

Sub-pathway: (R)-lactate from methylglyoxal
Step 2 of 2: Hydroxyacylglutathione hydrolase, gene gloB (Shewana3_2369), UniProt A0KXS9, EC 3.1.2.6
  an S-(2-hydroxyacyl)glutathione + H2O = a 2-hydroxy carboxylate + glutathione + H(+) [RHEA:21864]
  Cofactors: Zn(2+)
  Evidence for the pathway: by sequence model
